Relations of Homo sapiens DRG1 in PhosphoSitePlus, through Pathway Commons

DRG1 has its phosphorylation controlled by STK16 [PMID 18184589].